# LacR regulon

Organism: Lactobacillus acidophilus NCFM
Source: RegPrecise 3
Regulator type: Transcription factor
Regulation mode: repressor
Size: 1 genes in 1 operons
Method: comparative genomics reconstruction; positions are relative to the first gene's start codon

Regulated operons:
Operon lacR
  Site: GGAATTGAGTAAATATT at -65 (score 4.7)
  lacR (LBA1465): Lactose utilization transcriptional regulator, LacI family

Biological process: Lactose utilization
Effector: Lactose
Regulator family: LacI
Regulator locus tag: LBA1465
Regulog: LacR - Lactobacillaceae
